EC 4.2.1.81, D(-)-tartrate dehydratase (SABIO-RK enzyme)
Other names: (S,S)-tartrate hydro-lyase (oxaloacetate-forming); D-tartrate dehydratase; (S,S)-tartrate hydro-lyase
Class: Lyases > Carbon-oxygen lyases > Hydro-lyases

Reactions measured:
- D-Tartrate <-> H2O + Oxaloacetate